Pathway: chorismate biosynthesis
Organism: Mycobacterium bovis (strain BCG / Tokyo 172 / ATCC 35737 / TMC 1019)

Class: Metabolic intermediate biosynthesis

Sub-pathway: chorismate from D-erythrose 4-phosphate and phosphoenolpyruvate
Step 3 of 7: 3-dehydroquinate dehydratase, gene aroQ (JTY_2553), UniProt C1AF05, EC 4.2.1.10
  3-dehydroquinate = 3-dehydroshikimate + H2O [RHEA:21096]
  Evidence for the pathway: by sequence model
Step 6 of 7: 3-phosphoshikimate 1-carboxyvinyltransferase, gene aroA (JTY_3252), UniProt C1AH01, EC 2.5.1.19
  3-phosphoshikimate + phosphoenolpyruvate => 5-O-(1-carboxyvinyl)-3-phosphoshikimate + phosphate [RHEA:21256]
  Location: Cytoplasm
  Evidence for the pathway: by sequence model
Step 7 of 7: Chorismate synthase, gene aroC (JTY_2556), UniProt C1AF08, EC 4.2.3.5
  5-O-(1-carboxyvinyl)-3-phosphoshikimate = chorismate + phosphate [RHEA:21020]
  Cofactors: FMNH2
  Function: Catalyzes the anti-1,4-elimination of the C-3 phosphate and the C-6 proR hydrogen from 5-enolpyruvylshikimate-3-phosphate (EPSP) to yield chorismate, which is the branch point compound that serves as the starting substrate for the three terminal pathways of aromatic amino acid biosynthesis. This reaction introduces a second double bond into the aromatic ring system.
  Evidence for the pathway: by sequence model
